RHEA:62360: FMN-N(5)-peroxide + uracil = (Z)-3-ureidoacrylate + FMN-N(5)-oxide + 2 H(+)

Left side:
- FMN-N(5)-peroxide [FMN-N5-peroxide(2−)]: CHEBI:176498; formula C17H21N4O11P, charge -2; SMILES Cc1cc2c(cc1C)N(OO)c1c([nH]c(=O)[nH]c1=O)N2C[C@H](O)[C@H](O)[C@H](O)COP(=O)([O-])[O-]
- uracil: CHEBI:17568; formula C4H4N2O2, charge 0; SMILES O=c1cc[nH]c(=O)[nH]1
Right side:
- (Z)-3-ureidoacrylate [ureidoacrylate]: CHEBI:59891; formula C4H5N2O3, charge -1; SMILES NC(=O)N/C=C\C(=O)[O-]
- FMN-N(5)-oxide [FMN-N5-oxide(3−)]: CHEBI:144890; formula C17H18N4O10P, charge -3; SMILES Cc1cc2c(cc1C)[n+]([O-])c1c(=O)[n-]c(=O)nc-1n2C[C@H](O)[C@H](O)[C@H](O)COP(=O)([O-])[O-]
- 2 x H(+) [hydron]: CHEBI:15378; formula H, charge 1; SMILES [H+]
Reaction SMILES (left to right): CC1=C(C)C=C2C(=C1)N(C[C@H](O)[C@H](O)[C@H](O)COP(=O)([O-])[O-])C1=C(C(=O)NC(=O)N1)N2OO.O=C1C=CNC(=O)N1>>NC(=O)N/C=C\C(=O)[O-].CC1=C(C)C=C2C(=C1)N(C[C@H](O)[C@H](O)[C@H](O)COP(=O)([O-])[O-])C1=NC(=O)[N-]C(=O)/C1=[N+]/2[O-].[H+].[H+]
Status: approved, chemically balanced.
Cross-references: EcoCyc RXN-20707; MetaCyc RXN-20707
Comment: RHEA:62360 part of RHEA:31587

Literature: PMID:28784589, PMID:20400551, PMID:32066967, PMID:28661684, PMID:20369853
